21-hydroxysteroid dehydrogenase (NADP(+))
Rhea reaction RHEA:23712

Enzyme classification: EC 1.1.1.151, 21-hydroxysteroid dehydrogenase (NADP(+))
Equation: pregnan-21-ol + NADP(+) = pregnan-21-al + NADPH + H(+)
Left side:
- pregnan-21-ol: CHEBI:15938; formula C21H36O, charge 0; SMILES C[C@]12CC[C@H]3[C@@H](CCC4CCCC[C@@]43C)[C@@H]1CC[C@@H]2CCO
- NADP(+) [NADP(3−)]: CHEBI:58349; formula C21H25N7O17P3, charge -3; SMILES NC(=O)c1ccc[n+]([C@@H]2O[C@H](COP(=O)([O-])OP(=O)([O-])OC[C@H]3O[C@@H](n4cnc5c(N)ncnc54)[C@H](OP(=O)([O-])[O-])[C@@H]3O)[C@@H](O)[C@H]2O)c1
Right side:
- pregnan-21-al: CHEBI:17934; formula C21H34O, charge 0; SMILES C[C@]12CC[C@H]3[C@@H](CCC4CCCC[C@@]43C)[C@@H]1CC[C@@H]2CC=O
- NADPH [NADPH(4−)]: CHEBI:57783; formula C21H26N7O17P3, charge -4; SMILES NC(=O)C1=CN([C@@H]2O[C@H](COP(=O)([O-])OP(=O)([O-])OC[C@H]3O[C@@H](n4cnc5c(N)ncnc54)[C@H](OP(=O)([O-])[O-])[C@@H]3O)[C@@H](O)[C@H]2O)C=CC1
- H(+) [hydron]: CHEBI:15378; formula H, charge 1; SMILES [H+]
Reaction SMILES (left to right): [H][C@@]12CCC3CCCC[C@]3(C)[C@@]1([H])CC[C@]1(C)[C@@H](CCO)CC[C@@]21[H].NC(=O)C1=CC=C[N+]([C@@H]2O[C@H](COP(=O)([O-])OP(=O)([O-])OC[C@H]3O[C@@H](N4C=NC5=C4N=CN=C5N)[C@H](OP(=O)([O-])[O-])[C@@H]3O)[C@@H](O)[C@H]2O)=C1>>[H][C@@]12CCC3CCCC[C@]3(C)[C@@]1([H])CC[C@]1(C)[C@@H](CC=O)CC[C@@]21[H].NC(=O)C1=CN([C@@H]2O[C@H](COP(=O)([O-])OP(=O)([O-])OC[C@H]3O[C@@H](N4C=NC5=C4N=CN=C5N)[C@H](OP(=O)([O-])[O-])[C@@H]3O)[C@@H](O)[C@H]2O)C=CC1.[H+]
Status: approved, chemically balanced.
Gene Ontology function: GO:0047008 pregnan-21-ol dehydrogenase (NADP+) activity
Cross-references: MetaCyc 1.1.1.151-RXN; KEGG R03044

Literature: PMID:14253469
